Biosynthesis of brasilinolide A, brasilinolide B, brasilinolide C in Nocardia terpenica

Organism: Nocardia terpenica (NCBI taxon 455432)
Biosynthetic class: PKS
Locus: KP161205.1
Annotation: completeness unknown, quality questionable.

Compounds
- brasilinolide A: C57H98O24, 1166.6448 Da; SMILES [H][C@]12C[C@H](O)[C@@H](O)[C@](O)(CC(O)C(C)CCC(O)CC(O)CC(O)C\C=C\C(=O)OC(C(C)C(O)C(C)C(O)C(C)C(C)O[C@@H]3C[C@@H](OC(=O)CCCC)[C@@H](O)[C@@H](C)O3)C(C)C3OC3C(O)CCCC(CC(O)C1)OC(=O)CC(O)=O)O2; bioactivity: antifungal; database ids npatlas:NPA019615, pubchem:6438451
- brasilinolide B: C59H104O23, 1180.6968 Da; SMILES CCCCC(C(=O)OC)C(=O)OC1CCCC(O)C2OC2C(C)C(OC(=O)\C=C/CC(O)CC(O)CC(O)CCC(C)C(O)C[C@]2(O)O[C@@H](C[C@H](O)[C@H]2O)CC(O)C1)C(C)C(O)C(C)C(O)C(C)C(C)OC1CC(OC)C(OC)C(C)O1; bioactivity: antifungal; database ids npatlas:NPA06183, pubchem:70678686
- brasilinolide C: C49H88O20, 996.5869 Da; SMILES [H][C@@]12O[C@@]1([H])[C@H](C)[C@H](OC(=O)\C=C\C[C@H](O)C[C@H](O)C[C@@H](O)CC[C@@H](C)[C@H](O)C[C@]1(O)O[C@@]([H])(C[C@H](O)[C@H]1O)C[C@@H](O)C[C@H](O)CCC[C@@H]2O)[C@@H](C)[C@@H](O)[C@H](C)[C@@H](O)[C@@H](C)[C@H](C)O[C@H]1C[C@H](O)[C@H](O)[C@H](C)O1; bioactivity: antifungal; database ids npatlas:NPA02229

Genes, in cluster order
- AJO72694.1: hypothetical protein
- AJO72695.1: hypothetical protein
- AJO72696.1: Peptidase
- AJO72697.1: Tellurite resistance protein
- nbrT4 (AJO72698.1): Major intrinsic protein/permease
- nbrR6 (AJO72699.1): TetR family transcriptional regulator. predicted role: regulatory
- AJO72700.1: SAM-dependent methyltransferase
- AJO72701.1: HAD-superfamily hydrolase. predicted role: biosynthetic, additional
- AJO72702.1: Acyl-CoA ligase/oxidoreductase. predicted role: biosynthetic; domain order AMP-binding - PKS_PP - TD
- AJO72703.1: Kynureninase. predicted role: biosynthetic, additional; domain order Aminotran_5
- AJO72704.1: Glyoxalase/antibiotic resistance protein/dioxygenase
- AJO72705.1: Monooxygenase. predicted role: biosynthetic, additional
- nbrR5 (AJO72706.1): IclR family transcriptional regulator. predicted role: regulatory
- nbrR4 (AJO72707.1): Lsr2-like protein
- nbrR3 (AJO72708.1): MerR family transcriptional regulator. predicted role: regulatory
- AJO72709.1: hypothetical protein
- nbrR2 (AJO72710.1): AbrB family membrane protein/regulator
- AJO72711.1: hypothetical protein
- AJO72712.1: DNA-directed RNA polymerase subunit beta
- AJO72713.1: hypothetical protein
- AJO72714.1: hypothetical protein
- nbrR1 (AJO72715.1): LuxR family transcriptional regulator
- nbrP (AJO72716.1): Cytochrome P450 monooxygenase. predicted role: biosynthetic, additional; domains p450
- AJO72717.1: adenylation domain-containing protein. predicted role: biosynthetic, additional; domain order AMP-binding - PCP
- nbrT3 (AJO72718.1): ABC-2 type transporter
- nbrD (AJO72719.1): dTDP-4-keto-6-deoxy-hexose 2,3-reductase. predicted role: biosynthetic, additional
- nbrE (AJO72720.1): dTDP-4-keto-6-deoxy-hexose 3,5-epimerase. predicted role: biosynthetic, additional; domains dTDP_sugar_isom
- nbrF (AJO72721.1): dTDP-4-keto-6-deoxy-hexose 4-ketoreductase. predicted role: biosynthetic, additional; domains RmlD_sub_bind
- nbrT1 (AJO72722.1): Antibiotic ABC transporter ATPase. predicted role: transport
- nbrT2 (AJO72723.1): ABC-2 type transporter
- nbrC (AJO72724.1): dTDP-4-keto-6-deoxy-hexose 2,3-dehydratase
- nbrM (AJO72725.1): Thymidylate kinase
- AJO72726.1: hypothetical protein
- nbrS1 (AJO72727.1): PapA5 Acyltransferase
- nbrQ1 (AJO72728.1): AMP-binding protein. domain order AMP-binding
- nbrQ2 (AJO72729.1): MmgE/PrpD family protein
- nbrQ3 (AJO72730.1): putative cyclase
- nbrQ4 (AJO72731.1): putative Citrate lyase beta subunit
- nbrQ5 (AJO72732.1): Acyl-CoA transferase. predicted role: biosynthetic, additional
- nbrS2 (AJO72733.1): Type B carboxylesterase/acyltransferase
- nbrK (AJO72734.1): Type I modular polyketide synthase. predicted role: biosynthetic; domain order PKS_KS(Hybrid-KS) - PKS_AT - PKS_PP - PKS_KS(Modular-KS) - PKS_AT - PKS_KR - PKS_PP - PKS_KS(Modular-KS) - PKS_AT - PKS_KR - PKS_PP - PKS_Docking_Cterm
- nbrL (AJO72735.1): Type I modular polyketide synthase. predicted role: biosynthetic; domain order PKS_Docking_Nterm - PKS_KS(Modular-KS) - PKS_AT - PKS_KR - ACP - PKS_KS(Modular-KS) - PKS_AT - PKS_KR - PKS_PP - PKS_KS(Modular-KS) - PKS_AT - PKS_DH - PKS_KR - ACP - PKS_Docking_Cterm
- nbrG (AJO72736.1): Type I modular polyketide synthase. predicted role: biosynthetic; domain order PKS_Docking_Nterm - PKS_KS(Modular-KS) - PKS_AT - PKS_KR - ACP - PKS_KS(Modular-KS) - PKS_AT - PKS_KR - PKS_PP - PKS_KS(Modular-KS) - PKS_AT - PKS_DH - ACP - PKS_KS(Modular-KS) - PKS_AT - PKS_KR - ACP - PKS_KS(Modular-KS) - PKS_AT - PKS_DH - PKS_ER - PKS_KR - PKS_PP - PKS_Docking_Cterm
- nbrH (AJO72737.1): Type I modular polyketide synthase. predicted role: biosynthetic; domain order PKS_Docking_Nterm - PKS_KS(Modular-KS) - PKS_AT - PKS_KR - PKS_PP - PKS_KS(Modular-KS) - PKS_AT - PKS_KR - ACP - PKS_KS(Modular-KS) - PKS_AT - PKS_KR - ACP - PKS_KS(Modular-KS) - PKS_AT - PKS_DH - PKS_KR - PKS_PP - Thioesterase
- nbrA (AJO72738.1): Glycosyltransferase. predicted role: biosynthetic, additional; domains MGT
- nbrR7 (AJO72739.1): TetR/AcrR family transcriptional regulator. predicted role: regulatory
- nbrB (AJO72740.1): MGT family glycosyltransferase. predicted role: biosynthetic, additional; domains MGT
- nbrV (AJO72741.1): Cytochrome P450 monooxygenase. predicted role: biosynthetic, additional; domains p450
- nbrI (AJO72742.1): Type I modular polyketide synthase. predicted role: biosynthetic; domain order PKS_Docking_Nterm - PKS_KS(Modular-KS) - PKS_AT - PKS_KR - PKS_PP - PKS_KS(Modular-KS) - PKS_AT - PKS_DH - PKS_ER - PKS_KR - PKS_PP
- nbrJ (AJO72743.1): Type I modular polyketide synthase. predicted role: biosynthetic; domain order PKS_KS(Modular-KS) - PKS_AT - PKS_KR - ACP - PKS_KS(Modular-KS) - PKS_AT - PKS_KR - ACP
- nbrO (AJO72744.1): Type II thioesterase. predicted role: biosynthetic, additional; domain order Thioesterase
- nbrS3 (AJO72745.1): alpha/beta-Hydrolase or acyltransferase. predicted role: biosynthetic, additional; domains PF00561, Abhydrolase_6
- nbrN (AJO72746.1): Glucose-1-phosphate thymidylyltransferase. predicted role: biosynthetic, additional; domains NTP_transf_3
- nbrT5 (AJO72747.1): putative membrane protein
- nbrR8 (AJO72748.1): LuxR family transcriptional regulator. predicted role: regulatory
- AJO72749.1: Polyprenyl phospho-mannosyltransferase
- nbrR9 (AJO72750.1): TetR family transcriptional regulator. predicted role: regulatory
- AJO72751.1: alpha-Mannosidase
- nbrU (AJO72752.1): Crotonyl-CoA carboxylase/reductase. predicted role: biosynthetic, additional; domain order PKS_ER
- AJO72753.1: HAD-superfamily hydrolase. predicted role: biosynthetic, additional
- AJO72754.1: beta-Ribofuranosylaminobenzene 5'-phosphate synthase
- AJO72755.1: Phosphoribosylaminoimidazole-succinocarboxamide synthase
- AJO72756.1: Fumarate reductase/succinate dehydrogenase. predicted role: biosynthetic, additional; domains DAO
- AJO72757.1: NADPH-dependent FMN reductase
- AJO72758.1: amidohydrolase
- nbrT6 (AJO72759.1): MFS transporter. predicted role: transport
- AJO72760.1: Adenylosuccinate lyase. predicted role: biosynthetic, additional
- AJO72761.1: Arene(phthalate) dioxygenase
- AJO72762.1: Methionine-tRNA ligase. predicted role: biosynthetic, additional; domains MannoseP_isomer, MetRS-like
- AJO72763.1: L-Lysine 6-monooxygenase. predicted role: biosynthetic, additional
- AJO72764.1: Saccharopine dehydrogenase
- AJO72765.1: Phosphoribosylglycinamide synthetase. predicted role: biosynthetic, additional; domains ATP-grasp
- AJO72766.1: (Glycated) amino acid oxidase. predicted role: biosynthetic, additional; domains DAO
- AJO72767.1: Monooxygenase. predicted role: biosynthetic, additional
- AJO72768.1: Monooxygenase. predicted role: biosynthetic, additional
- nbrR10 (AJO72769.1): Transcriptional regulator
- AJO72770.1: hypothetical protein
- AJO72771.1: hypothetical protein
- AJO72772.1: ArsR family transcriptional regulator
- AJO72773.1: hypothetical protein. predicted role: biosynthetic, additional; domains Abhydrolase_6
- AJO72774.1: MarR family transcriptional regulator. predicted role: regulatory
- AJO72775.1: hypothetical protein
- AJO72776.1: hypothetical protein
- AJO72777.1: hypothetical protein
- AJO72778.1: hypothetical protein
- AJO72779.1: YbaB/EbfC DNA-binding protein
- AJO72780.1: putative surface-exposed protein
- AJO72781.1: hypothetical protein
- AJO72782.1: hypothetical protein
- AJO72783.1: hypothetical protein
- AJO72784.1: hypothetical protein
- AJO72785.1: hypothetical protein
- AJO72786.1: hypothetical protein
- AJO72787.1: hypothetical protein
- AJO72788.1: hypothetical protein
- AJO72789.1: hypothetical protein
- AJO72790.1: hypothetical protein
- AJO72791.1: Lipase. predicted role: biosynthetic, additional; domains PF00561, Abhydrolase_6
- Putative_phenazine_biosynthesis_protein (AJO72792.1): Adenylase
- Putative_phenazine_biosynthesis_protein_rename1 (AJO72793.1): Arylcarboxylate reductase. predicted role: biosynthetic, additional; domains Aldedh
- AJO72794.1: putative antiporter/lipoprotein. predicted role: other

References: PMID 26754528